D-alanine biosynthesis in Roseobacter denitrificans (strain ATCC 33942 / OCh 114) (Erythrobacter sp. (strain OCh 114)) (Roseobacter denitrificans)

Class: Amino-acid biosynthesis

Sub-pathway: D-alanine from L-alanine
Step 1 of 1: Alanine racemase, gene alr (RD1_3240), UniProt Q163V1, EC 5.1.1.1
  L-alanine = D-alanine [RHEA:20249]
  Cofactors: pyridoxal 5'-phosphate
  Function: Catalyzes the interconversion of L-alanine and D-alanine. May also act on other amino acids.
  Evidence for the pathway: by sequence model
